Pathway figure: Cytokine signalling networks in women with chlamdyial infections (a) or gonorrhoea (b) were evaluated using Ingenuity Pathway Analysis
Paper: Relationship between female genital tract infections, mucosal interleukin‐17 production and local T helper type 17 cells. Lindi Masson, et al. Immunology. 2015 Dec;146(4):557-567. PMC4693890, F3
Automatic matches of the figure's words to Homo sapiens gene names (unchecked): CCL11, LTB, CCL4

Caption: Cytokine signalling networks in women with chlamdyial infections (a) or gonorrhoea (b) were evaluated using Ingenuity Pathway Analysis. The networks that included the most up‐regulated cytokines with the greatest degree of interconnectivity in women with chlamydia or gonorrhoea both included interleukin‐17 (IL‐17) and multiple pro‐inflammatory cytokines and chemokines. Median cytokine concentrations in cervicovaginal lavage from women who had chlamydia or gonorrhoea that were more than twofold above the median in the no sexually transmitted infection/bacterial vaginosis (STI/BV) group were considered up‐regulated (coloured red). Relationships between IL‐17 and other cytokines are coloured blue. Dotted lines indicate indirect associations.
